# Mitochondrial respiratory chain complex III
Organism: Schizosaccharomyces pombe 972h-
Complex Portal accession: CPX-9308

Key role in aerobic respiration, in which mitochondrial enzymes accept electrons from electron carriers reduced in glycolysis and the tricarboxylic acid cycle. Ubiquinol-cytochrome c reductase pumps protons into the intermembrane space, creating an electrochemical gradient. This is achieved by oxidizing ubiquinol (ubihydroquinone) which reacts from the membrane phase, reducing cytochrome c in the intermembrane space, and using the free energy change to transport H+ ions across the membrane from the matrix to the inter membrane space. Quinol oxidation occurs in a bifurcated reaction, in which one electron is transferred to a high potential chain and the other to a low potential chain. The high potential chain, consisting of the iron sulfur protein, cyt c1 and cyt c2, transfers the first electron from quinol to an acceptor (cytochrome oxidase). The low potential chain consists of two cyt b hemes, which serve as a pathway through which electrons are transferred across the coupling membrane.

Gene Ontology: respiratory chain complex III (GO:0045275); cellular respiration (GO:0045333); electron transfer activity (GO:0009055); ubiquinol-cytochrome-c reductase activity (GO:0008121); mitochondrial inner membrane (GO:0005743); mitochondrial electron transport, ubiquinol to cytochrome c (GO:0006122)

Components:
1. ferroheme b(2-) (CHEBI:60344)
2. ferroheme c(2-) (CHEBI:61717)
3. qcr6 (Cytochrome b-c1 complex subunit 6, UniProt O42932)
4. cyt1 (Cytochrome c1, heme protein, mitochondrial, UniProt O59680)
5. qcr9 (Cytochrome b-c1 complex subunit 9, UniProt O74433)
6. qcr7 (Cytochrome b-c1 complex subunit 7, UniProt O74533)
7. cob (Cytochrome b, UniProt P05501)
8. qcr8 (Cytochrome b-c1 complex subunit 8, UniProt P50523)
9. qcr2 (Cytochrome b-c1 complex subunit 2, mitochondrial, UniProt P78761)
10. rip1 (Cytochrome b-c1 complex subunit Rieske, mitochondrial, UniProt Q09154)
11. qcr10 (Cytochrome b-c1 complex subunit 10, UniProt Q9P7E0)

EC: 7.1.1.8
Rhea reactions: RHEA:11484
Evidence: biological system reconstruction evidence based on inference from background scientific knowledge used in manual assertion (ECO:0005547)
References: PMID 37939086